Organism: Saccharomyces cerevisiae S288C
Assembly: Heterotetramer

Components:
- CKA1 (Casein kinase II subunit alpha, UniProt P15790), 1 copy
- CKA2 (Casein kinase II subunit alpha', UniProt P19454), 1 copy
- RRP7 (Ribosomal RNA-processing protein 7, UniProt P25368)
- CKB2 (Casein kinase II subunit beta', UniProt P38930), 1 copy
- IFH1 (Protein IFH1, UniProt P39520)
- CKB1 (Casein kinase II subunit beta, UniProt P43639), 1 copy
- UTP22 (U3 small nucleolar RNA-associated protein 22, UniProt P53254)

EC: 2.7.11.1
Rhea reactions: RHEA:17989, RHEA:46608
PDB structures: 4M5D
Evidence: biological system reconstruction evidence based on inference from background scientific knowledge used in manual assertion (ECO:0005547)
References: PMID 27818142, PMID 27863222, PMID 17452446

Complex: CURI complex variant 1
Complex Portal accession: CPX-774
Also called: CK2-Utp22-Rrp7-Ifh1 complex variant 1

Plays a role in coupling ribosomal protein gene transcription and ribosomal RNA synthesis and processing. Acts to sequester the ribosomal protein (RP)-specific transcription factor, IFH1, to reduce transcription of RP genes during periods of growth inhibition. Upon growth inhibition, the key regulator of cell growth, TORC1 is inactivated, which leads to rapid release of IFH1 from the RP gene promoter. RNA polymerase I activity inhibits the ability of UTP22, a component of both this complex and the SSU processome, to titrate IFH1 from RPG promoters. The CURI complex also activate transcription of RP genes since the CK2 component of the CURI complex can phosphorylate IFH1 at the sites essential for strong binding to FHL1 at the RP promoters.

Gene Ontology: transcription of nuclear large rRNA transcript from RNA polymerase I promoter (GO:0042790); ATP binding (GO:0005524); GTP binding (GO:0005525); CURI complex (GO:0032545); protein serine/threonine kinase activity (GO:0004674); regulation of ribosomal protein gene transcription from RNA polymerase II promoter (GO:0060962)